Sirpa (MGI:MGI:108563)
GO-CAM causal activity model. Organism: Mus musculus.

Annotated activities:
- Sirpa acts causally upstream of or within cell-matrix adhesion [mutant phenotype: PMID 11118207]
- Sirpa acts causally upstream of or within positive regulation of phagocytosis [direct assay: PMID 14634079]
- Sirpa acts causally upstream of or within cell motility (occurs in fibroblast) [mutant phenotype: PMID 11118207]
- Sirpa acts causally upstream of or within phagocytosis, engulfment [direct assay: PMID 14634079]
- Sirpa acts causally upstream of or within phagocytosis, recognition [direct assay: PMID 14634079]
- Sirpa acts causally upstream of or within actin filament organization (occurs in fibroblast) [mutant phenotype: PMID 11118207]
- Sirpa acts causally upstream of or within cytoskeleton organization (occurs in fibroblast) [mutant phenotype: PMID 11118207]
- Sirpa acts causally upstream of or within hematopoietic progenitor cell differentiation [mutant phenotype: PMID 24029230]
- Sirpa has protein binding; input Btla [physical interaction: PMID 12796776]
- Sirpa has protein binding [physical interaction: PMID 11895767]
- Sirpa has protein binding; input Cd47 [physical interaction: PMID 14634079]
- Sirpa has protein binding; input Cd300lf [physical interaction: PMID 14662855]
- Sirpa has protein phosphorylated amino acid binding; input Treml1 [physical interaction: PMID 12393607]
Other statements:
- Sirpa (located in plasma membrane) [direct assay: PMID 14634079]